Organism: Homo sapiens

Complexes listed under this subunit:
COX1 homodimer complex: [this subunit] [CORUM; PMID 11318639]

Subunit: PTGS1